MNXR95560: 1-tetradec-7-enoyl-sn-glycerol 3-phosphate O-acyltransferase (n-C14:1)

Reaction: Cis-tetradec-7-enoyl-[acyl-carrier protein] (n-C14:1) + 1-(7Z-tetradecenoyl)-sn-glycero-3-phosphate(2-) = acyl carrier protein + 1,2-ditetradec-7-enoyl-sn-glycerol 3-phosphate
Not balanced or not checked.
EC numbers: 2.3.1.51 (1-acylglycerol-3-phosphate O-acyltransferase)

The same reaction in each source database:
- BiGG AGPAT141 (1-tetradec-7-enoyl-sn-glycerol 3-phosphate O-acyltransferase (n-C14:1)): Acyl carrier protein + 1,2-ditetradec-7-enoyl-sn-glycerol 3-phosphate = 1-tetradec-7-enoyl-sn-glycerol 3-phosphate + Cis-tetradec-7-enoyl-[acyl-carrier protein] (n-C14:1)
